Relations between molecules in a Homo sapiens pathway from PANTHER.
These relations were computed from reaction records, so a cited paper may support only one of the underlying steps.

Each of PREP, PREPL, SEC11A, SEC11C, SPCS2, SPCS3 changes the state of AVP, OXT.
CPE controls production of arginine, lysine.
Each of NHLRC3, PAM controls production of glycine.
Found in complexes with one another: AVP, OXT.

Genes (11): AVP, CPE, NHLRC3, OXT, PAM, PREP, PREPL, SEC11A, SEC11C, SPCS2, SPCS3
Small molecules (3): arginine; glycine; lysine

Pathway: Vasopressin synthesis